Ligand: Defb5
Organism: Mus musculus
Protein name: Beta-defensin 5

Receptors in cell-cell communication lists:
Ccr6 (C-C chemokine receptor type 6): listed by OmniPath ligrecextra; stimulation; PMID 10521347, 25585877, 20483750, 20068036, 25122636, 11714836, 26198319
Tlr4 (Toll-like receptor 4): listed by OmniPath ligrecextra; PMID 12411706, 19735472